Rap1 activation signaling (through cAMP, PKA, Cbl and C3G) ( GPCR signaling (G alpha s, PKA and ERK) )

Organism: Homo sapiens
Source: INOH (Pathway Commons 12) IEV_0002081

References, PMID: 11804588

Steps in order:

Reaction 1: Phosphorylation
Equation: Src → Src_sp {phosphorylated at 17}
Compartment: integral component of plasma membrane
Catalysed by: PKA catalytic subunit [plasma membrane (extrinsic to internal side of plasma membrane)]
Where:
  Src: any of SRC
  Src_sp: any of SRC
  PKA catalytic subunit: family of Homo sapiens PRKACA, PRKACG, PRKACB; Drosophila melanogaster Pka-C1
References, PMID: 11804588
Follows, from another pathway: PKA activation signaling ( GPCR signaling (G alpha s, PKA and ERK) )
Followed by: step 2

Reaction 2: Autophosphorylation
Equation: Src_sp {phosphorylated at 17} → Src_sp_yp {phosphorylated at 416, phosphorylated at 17}
Compartment: integral component of plasma membrane
Where:
  Src_sp_yp: any of SRC
References, PMID: 11804588
Followed by: step 3

Reaction 3: Phosphorylation
Equation: Cbl → Cbl_Tp {phosphorylated}
Compartment: plasma membrane (extrinsic to internal side of plasma membrane)
Catalysed by: Src_sp_yp {phosphorylated at 416, phosphorylated at 17} [integral component of plasma membrane]
Where:
  Cbl: any of CBL, CBLB, CBLC
  Cbl_Tp: any of CBL, CBLB, CBLC
References, PMID: 11804588
Followed by: step 5

Reaction 4: Binding
Equation: C3G (RAPGEF1) + Crk-L → Crk-L:C3G
Compartment: plasma membrane (extrinsic to internal side of plasma membrane)
Where:
  Crk-L: any of CRKL
  Crk-L:C3G = complex of Crk-L, C3G (RAPGEF1)
References, PMID: 11804588
Followed by: step 5

Reaction 5: Binding
Equation: Cbl_Tp {phosphorylated} + Crk-L:C3G → (Crk-L:C3G):Cbl-L
Compartment: plasma membrane (extrinsic to internal side of plasma membrane)
Where:
  (Crk-L:C3G):Cbl-L = complex of Cbl_Tp {phosphorylated}, Crk-L:C3G
References, PMID: 11804588
Followed by: step 6

Reaction 6: Gdp-gtp exchange
Equation: Rap1:GDP → Rap1:GTP
Compartment: plasma membrane
Catalysed by: C3G (RAPGEF1) [plasma membrane (extrinsic to internal side of plasma membrane)]
Where:
  Rap1:GDP = complex of Rap1, GDP
  Rap1: any of RAP1A, RAP1B
  Rap1:GTP = complex of GTP, Rap1
References, PMID: 11804588

Participating genes (11): CBL, CBLB, CBLC, CRKL, PRKACA, PRKACB, PRKACG, RAP1A, RAP1B, RAPGEF1, SRC
Drosophila melanogaster genes: Pka-C1